toxin coregulated pilus biosynthesis protein F
KEGG ortholog K10935
Symbol: tcpF

Pathways:
Vibrio cholerae infection (map05110)
Biofilm formation - Vibrio cholerae (map05111)

Modules:
Vibrio cholerae pathogenicity signature, toxin coregulated pilus (M00852)

Functional classification:
KEGG Orthology (KO) > Brite Hierarchies > Protein families: signaling and cellular processes > Secretion system
Secretion system > Type II secretion system > Toxin co-regulated pilus biosynthesis protein

References:
Ogierman MA and Manning PA. TCP pilus biosynthesis in Vibrio cholerae O1: gene sequence of tcpC encoding an outer membrane lipoprotein. FEMS Microbiol Lett 76:179-84 (1992) PMID:1358749
